MNXR184828: fusaridionone A synthetase

Reaction: diphosphate + Fusaridione A + AMP + ACP = a (5E,7E,9E,11E,13E)-3,7,11,13-tetramethylpentadeca-5,7,9,11,13-pentaene-2,4-dioyl-[acp] + ATP + L-tyrosine
Not balanced or not checked.
Compounds:
- diphosphate (MNXM11; chebi:33019), HO7P2, charge -3, SMILES [H]OP(=O)([O-])OP(=O)([O-])[O-]
- Fusaridione A (MNXM148244; chebi:221932), C27H31NO4, charge 0, SMILES C/C=C(C)/C=C(C)/C=C/C=C(C)/C=C/C(=O)[C@@]1(C)C(=O)N[C@@H](CC2=CC=C(O)C=C2)C1=O
- AMP (MNXM728294; chebi:456215), C10H12N5O7P, charge -2, SMILES NC1=NC=NC2=C1N=CN2[C@@H]1O[C@H](COP(=O)([O-])[O-])[C@@H](O)[C@H]1O
- ACP (MNXM740696; seedM:cpd11493)
- a (5E,7E,9E,11E,13E)-3,7,11,13-tetramethylpentadeca-5,7,9,11,13-pentaene-2,4-dioyl-[acp] (MNXM147638; metacycM:CPD-17997), C32H47N3O10PS*2, charge -1, SMILES [*]N[C@@H](COP(=O)([O-])OCC(C)(C)[C@@H](O)C(=O)NCCC(=O)NCCSC(=O)C(C)C(=O)/C=C/C(C)=C/C=C/C(C)=C/C(C)=C/C)C([*])=O
- ATP (MNXM3; chebi:30616), C10H12N5O13P3, charge -4, SMILES NC1=NC=NC2=C1N=CN2[C@@H]1O[C@H](COP(=O)([O-])OP(=O)([O-])OP(=O)([O-])[O-])[C@@H](O)[C@H]1O
- L-tyrosine (MNXM76; chebi:58315), C9H11NO3, charge 0, SMILES [NH3+][C@@H](CC1=CC=C(O)C=C1)C(=O)[O-]

The same reaction in each source database:
- ModelSEED rxn42865 (fusaridionone A synthetase): ATP + L-Tyrosine + CPD-17997 = PPi + AMP + H+ + ACP + fusaridione A
